# 2-Hydroxy-5-methylquinone + NADH + H+ <=> 2,4,5-Trihydroxytoluene + NAD+
KEGG reaction R09236

## Equation
2-Hydroxy-5-methylquinone + NADH + H+ <=> 2,4,5-Trihydroxytoluene + NAD+

## Compounds
NAD+ (C00003, C21H28N7O14P2)
NADH (C00004, C21H29N7O14P2)
H+ (C00080, H)
2-Hydroxy-5-methylquinone (C18316, C7H6O3)
2,4,5-Trihydroxytoluene (C18317, C7H8O3)

## Substrate-product pairs
NAD+ / NADH (RC00001)
2-Hydroxy-5-methylquinone / 2,4,5-Trihydroxytoluene (RC03021)

## Pathways
Nitrotoluene degradation (map00633)
Microbial metabolism in diverse environments (map01120)

## Enzymes
(EC 1.1.1.-)

## Comment
2-hydroxy-5-methylquinone reductase

## Cross-references
RHEA: 48019
